One subsystem of Pseudomonas aeruginosa PA14 (BioModels MODEL2205090001), a genome-scale metabolic model of Pseudomonas aeruginosa UCBPP-PA14: 3 reactions and 1 gene.
The model assigns no subsystems; reactions are grouped by the KEGG pathway of their KEGG reaction, so a group may be only a fragment of its pathway.

- 2-Oxoglutarate + L-Isoleucine ⇌ (S)-3-Methyl-2-oxopentanoate + L-Glutamate in the cytosol. Isoleucine transaminase (EC 2.6.1.42), encoded by PA14_66260.
- 4-Methyl-2-oxopentanoate + L-Glutamate → 2-Oxoglutarate + L-Leucine in the cytosol. Leucine transaminase (irreversible) (EC 2.6.1.67, 2.6.1.42, 2.6.1.6), encoded by PA14_66260.
- 2-Oxoglutarate + L-Valine ⇌ 3-Methyl-2-oxobutanoate + L-Glutamate in the cytosol. Valine transaminase (EC 2.6.1.6, 2.6.1.42), encoded by PA14_66260.

Subsystem: Glucosinolate biosynthesis